Curated chemical-gene interactions, Comparative Toxicogenomics Database
Organism: Homo sapiens

The compound results in increased expression of protein:
- APAF1, BECN1 (PMID 28483490)

Interactions in context:
- the compound inhibits the reaction [ginsenoside Rk1 results in increased expression of BAX protein] (PMID 30797898)
- the compound inhibits the reaction [ginsenoside Rk1 results in decreased expression of BCL2 protein] (PMID 30797898)
- the compound analog inhibits the reaction [tetrachlorobenzoquinone results in increased secretion of CASP1 protein modified form] (PMID 26901245)
- the compound inhibits the reaction [2,3,5-trichloro-6-phenyl-(1,4)benzoquinone results in increased expression of CASP1 protein modified form] (PMID 30977640)
- the compound analog inhibits the reaction [2,6-dichloro-4-nitrophenol results in increased activity of CASP3 protein] (PMID 11227219)
- the compound inhibits the reaction [3-methyladenine results in increased activity of CASP3 protein] (PMID 18818525)
- the compound inhibits the reaction [4-chromone analog results in increased expression of CASP3 protein modified form] (PMID 30256521)
- the compound inhibits the reaction [Biological Products results in increased cleavage of CASP3 protein] (PMID 28219700)
- the compound inhibits the reaction [Etoposide results in increased cleavage of CASP3 protein] (PMID 30890322)
- the compound inhibits the reaction [ginsenoside Rk1 results in increased cleavage of CASP3 protein] (PMID 30797898)
- the compound inhibits the reaction [Quercetin results in increased activity of CASP3 protein] (PMID 24647664)
- the compound inhibits the reaction [isoalantolactone results in increased expression of CASP7 protein modified form] (PMID 29800641)
- the compound inhibits the reaction [4-chromone analog results in increased expression of CASP8 protein modified form] (PMID 30256521)
- the compound inhibits the reaction [4-chromone analog results in increased expression of CASP9 protein modified form] (PMID 30256521)
- the compound inhibits the reaction [Gefitinib results in increased susceptibility to FASLG protein] (PMID 31168030)
- the compound inhibits the reaction [2,3,5-trichloro-6-phenyl-(1,4)benzoquinone results in increased expression of GSDMD protein modified form] (PMID 30977640)
- the compound analog inhibits the reaction [tetrachlorobenzoquinone results in increased expression of ICAM1 protein] (PMID 26901245)
- the compound analog inhibits the reaction [tetrachlorobenzoquinone results in increased expression of IL1B protein] (PMID 26901245)
- the compound analog inhibits the reaction [tetrachlorobenzoquinone results in increased secretion of IL1B protein modified form] (PMID 26901245)
- the compound inhibits the reaction [fenugreek seed meal results in increased secretion of IL1B protein] (PMID 28484691)
- the compound inhibits the reaction [Lipopolysaccharides results in increased secretion of IL1B protein] (PMID 28484691)
- the compound promotes the reaction [dihydrocapsaicin results in increased expression of MAP1LC3A protein] (PMID 18818525)
- the compound inhibits the reaction [Quercetin results in increased cleavage of MAP1LC3B protein] (PMID 28251795)
- the compound inhibits the reaction [Iron Compounds results in increased expression of MAPK1 protein modified form] (PMID 28483490)
- the compound inhibits the reaction [Iron Compounds results in increased expression of MAPK3 protein modified form] (PMID 28483490)
- the compound inhibits the reaction [Arsenic Trioxide results in increased expression of and affects the localization of MMP9 protein] (PMID 24956101)
- the compound inhibits the reaction [Arsenic Trioxide results in increased expression of MMP9 mRNA] (PMID 24956101)
- the compound inhibits the reaction [4-chromone analog results in increased expression of PARP1 protein modified form] (PMID 30256521)
- the compound inhibits the reaction [Etoposide results in increased cleavage of PARP1 protein] (PMID 30890322)
- the compound inhibits the reaction [isoalantolactone results in increased expression of PARP1 protein modified form] (PMID 29800641)
- the compound inhibits the reaction [Quercetin results in increased cleavage of PARP1 protein] (PMID 28251795)
- the compound analog inhibits the reaction [tetrachlorobenzoquinone results in increased expression of SELE protein] (PMID 26901245)
- the compound inhibits the reaction [Quercetin results in decreased expression of SQSTM1 protein] (PMID 28251795)
- the compound analog inhibits the reaction [tetrachlorobenzoquinone results in increased expression of VCAM1 protein] (PMID 26901245)

Effects on cell and tissue processes:
- the compound inhibits the reaction [Malathion results in increased apoptotic process], in Astrocytes, Cells, Cultured (PMID 30769050)
- the compound inhibits the reaction [ginsenoside Rk1 results in decreased cell growth], in Breast, Cell Line, Tumor (PMID 30797898)
- the compound inhibits the reaction [isobavachalcone results in decreased cell growth], in U937 Cells (PMID 30890322)
- the compound inhibits the reaction [Malathion results in decreased cell growth], in Astrocytes, Cells, Cultured (PMID 30769050)
- necrostatin-1 inhibits the reaction [[TNF protein co-treated with the compound] results in decreased cell growth], in U937 Cells (PMID 30890322)
- [TNF protein co-treated with the compound] results in decreased cell growth, in U937 Cells (PMID 30890322)
- the compound inhibits the reaction [Gefitinib promotes the reaction [FASLG protein results in decreased cellular metabolic process]], in A549 Cells (PMID 31168030)
- the compound inhibits the reaction [6-formylindolo(3,2-b)carbazole results in increased cellular response to blue light], in Foreskin, Keratinocytes, Cell Line, Transformed (PMID 25431849)
- the compound inhibits the reaction [[6-formylindolo(3,2-b)carbazole results in increased cellular response to blue light] which results in increased positive regulation of cell death], in Foreskin, Keratinocytes, Cell Line, Transformed (PMID 25431849)
- the compound inhibits the reaction [6-formylindolo(3,2-b)carbazole results in increased cellular response to UV-A], in Foreskin, Keratinocytes, Cell Line, Transformed (PMID 25431849)
- the compound inhibits the reaction [[6-formylindolo(3,2-b)carbazole results in increased cellular response to UV-A] which results in increased positive regulation of apoptotic process], in Foreskin, Keratinocytes, Cell Line, Transformed (PMID 25431849)
- the compound inhibits the reaction [ginsenoside Rk1 results in increased cytochrome c biosynthetic process], in Breast, Cell Line, Tumor (PMID 30797898)
- the compound inhibits the reaction [[2,3,5-trichloro-6-phenyl-(1,4)benzoquinone results in decreased plasma membrane organization] which results in increased export across plasma membrane], in HeLa Cells (PMID 30977640)
- the compound inhibits the reaction [2,3,5-trichloro-6-phenyl-(1,4)benzoquinone results in increased negative regulation of cell population proliferation], in HeLa Cells (PMID 30977640)
- the compound inhibits the reaction [isoalantolactone results in increased negative regulation of cell population proliferation], in Esophagus, Epithelial Cells, Cell Line, Tumor (PMID 29800641)
- the compound inhibits the reaction [Quercetin results in increased negative regulation of cell population proliferation], in HL-60 Cells (PMID 28251795)
- the compound inhibits the reaction [Cisplatin results in increased phosphatidylserine exposure on apoptotic cell surface], in Kidney Tubules, Proximal, Cell Line, Tumor (PMID 17097791)
- the compound inhibits the reaction [doxifluridine results in increased phosphatidylserine exposure on apoptotic cell surface], in Kidney Tubules, Proximal, Cell Line, Tumor (PMID 17097791)
- the compound inhibits the reaction [Floxuridine results in increased phosphatidylserine exposure on apoptotic cell surface], in Kidney Tubules, Proximal, Cell Line, Tumor (PMID 17097791)
- the compound inhibits the reaction [Fluorouracil results in increased phosphatidylserine exposure on apoptotic cell surface], in Kidney Tubules, Proximal, Cell Line, Tumor (PMID 17097791)
- the compound inhibits the reaction [2,3,5-trichloro-6-phenyl-(1,4)benzoquinone results in decreased plasma membrane organization], in HeLa Cells (PMID 30977640)
- the compound inhibits the reaction [Biological Products results in increased positive regulation of apoptotic DNA fragmentation], in Mammary Glands, Human, Cell Line, Tumor (PMID 28219700)
- the compound inhibits the reaction [Quercetin results in increased positive regulation of apoptotic DNA fragmentation], in HL-60 Cells (PMID 28251795)
- the compound analog inhibits the reaction [2,5-diaziridinyl-3-(hydroxymethyl)-6-methyl-1,4-benzoquinone analog results in increased positive regulation of apoptotic process], in Lung, Cell Line, Tumor (PMID 26630137)
- the compound inhibits the reaction [2,3,5-trichloro-6-phenyl-(1,4)benzoquinone results in increased positive regulation of apoptotic process], in Hep G2 Cells (PMID 26451628)
- the compound inhibits the reaction [Arsenic Trioxide results in increased positive regulation of apoptotic process], in Precursor Cells, B-Lymphoid, Cell Line, Tumor (PMID 24956101)
- the compound inhibits the reaction [bromopyruvate results in increased positive regulation of apoptotic process], in HL-60 Cells (PMID 24307199)
- the compound inhibits the reaction [Deoxyglucose results in increased positive regulation of apoptotic process], in HL-60 Cells (PMID 24307199)
- the compound inhibits the reaction [[Erlotinib Hydrochloride co-treated with Resveratrol] results in increased positive regulation of apoptotic process], in Lung, Cell Line, Tumor (PMID 25895606)
- the compound inhibits the reaction [isoalantolactone results in increased positive regulation of apoptotic process], in Esophagus, Epithelial Cells, Cell Line, Tumor (PMID 29800641)
- the compound inhibits the reaction [longikaurin A results in increased positive regulation of apoptotic process], in Esophagus, Epithelial Cells, Cell Line, Tumor (PMID 28801140)
- the compound inhibits the reaction [[sulforaphane co-treated with TNFSF10 protein] results in increased positive regulation of apoptotic process], in Urinary Bladder, Cell Line, Tumor (PMID 29792947)
- the compound inhibits the reaction [Quercetin results in increased positive regulation of autophagic cell death], in HL-60 Cells (PMID 28251795)
- the compound inhibits the reaction [Biological Products results in increased positive regulation of autophagosome assembly], in Mammary Glands, Human, Cell Line, Tumor (PMID 28219700)
- the compound inhibits the reaction [[Quercetin co-treated with TNFSF10 protein] results in increased positive regulation of cell death], in Lung, Cell Line, Tumor (PMID 17548900)
- the compound inhibits the reaction [Biological Products results in decreased positive regulation of cell population proliferation], in Mammary Glands, Human, Cell Line, Tumor (PMID 28219700)
- the compound inhibits the reaction [Oxygen deficiency promotes the reaction [HBEGF protein mutant form results in increased positive regulation of cysteine-type endopeptidase activity involved in apoptotic process]], in Heart, Myoblasts, Cell Line (PMID 19193634)
- the compound inhibits the reaction [chelerythrine results in increased positive regulation of necrotic cell death], in Neural Stem Cells, Cell Line, Tumor (PMID 26124276)
- the compound inhibits the reaction [LY 293111 results in increased positive regulation of oxidative stress-induced intrinsic apoptotic signaling pathway], in T-Lymphocytes, Cell Line, Tumor (PMID 16151469)
- the compound inhibits the reaction [Arsenic Trioxide results in increased positive regulation of protein localization to plasma membrane], in Precursor Cells, B-Lymphoid, Cell Line, Tumor (PMID 24956101)
- the compound inhibits the reaction [[Arsenic Trioxide results in increased positive regulation of protein localization to plasma membrane] which affects the localization of MMP9 protein], in Precursor Cells, B-Lymphoid, Cell Line, Tumor (PMID 24956101)
- the compound inhibits the reaction [Biological Products results in increased protein lipidation involved in autophagosome assembly], in Mammary Glands, Human, Cell Line, Tumor (PMID 28219700)
- the compound results in increased protein lipidation involved in autophagosome assembly, in Cornea, Epithelial Cells, Cell Line (PMID 28483490)

Compound: benzyloxycarbonyl-valyl-alanyl-aspartyl-fluoromethane (MeSH C103712)
